RAPGEFL1 (Homo sapiens): relations recorded in Comparative Toxicogenomics Database
This database curates links between chemicals and genes. Its gene-to-gene pairs are inferred by rule, often only because both genes are linked to the same chemical, so the cited papers may not show a direct effect.

RAPGEFL1 has its expression controlled by TGFB1 [PMID 30165855]; TP53 [PMID 19363521].
RAPGEFL1 is affected by 17beta-estradiol [PMID 21185374, 23019147, 25321415, 26865669, 28711546, 30165855 and 1 more]; 5-aza-2'-deoxycytidine [PMID 19363521, 23300844]; Arsenic [PMID 32525701]; CGP 52608 [PMID 28238834]; CH-223191 [PMID 29704546]; Delta(9)-tetrahydrocannabinol [PMID 29691375]; Enterolactone [PMID 19167446]; acrolein [PMID 32845096]; acrylamide [PMID 32763439]; aristolochic acid A [PMID 33212167]; atrazine [PMID 22378314]; benzo[a]pyrene [PMID 27901495]; bis(2-ethylhexyl) phthalate [PMID 31163220]; bisphenol A [PMID 28711546, 31601247]; butanal [PMID 26079696]; cisplatin [PMID 23300844]; clothianidin [PMID 29044138]; coumestrol [PMID 19167446]; diethylstilbestrol [PMID 26865669]; estrone [PMID 26865669]; fulvestrant [PMID 26865669]; genistein [PMID 23019147, 26865669]; hexestrol [PMID 26865669]; leflunomide [PMID 28988120]; mestranol [PMID 26865669].
RAPGEFL1 is affected by ozone [PMID 32845096, 35430440]; pentanal [PMID 26079696]; raloxifene hydrochloride [PMID 26865669]; sunitinib [PMID 31533062]; testosterone [PMID 33359661]; thimerosal [PMID 27188386]; tris(2-butoxyethyl) phosphate [PMID 29024780]; urethane [PMID 28818685].
RAPGEFL1 is in a complex with RORA.